Relations of Homo sapiens SPATA46 in Comparative Toxicogenomics Database, through Pathway Commons

SPATA46 is affected by 17beta-estradiol [PMID 31614463]; N,N-diethyl-m-toluamide [PMID 27091632]; aflatoxin B1 [PMID 27153756]; benzo[a]pyrene [PMID 27901495]; cadmium atom [PMID 35301059]; fonofos [PMID 22847954]; paracetamol [PMID 29067470]; parathion [PMID 22847954]; terbufos [PMID 22847954].